Regulator: TMEM30A
Type: protein
Organism: Homo sapiens
Identifier: Q9NV96
Protein name: Cell cycle control protein 50A

Targets:
1. TMEM30A is a component of ATP10A-CDC50A P4-ATPase complex (complex). PMID 30509129
2. TMEM30A is a component of ATP10B-CDC50A P4-ATPase complex (complex). PMID 30509129
3. TMEM30A is a component of ATP10D-CDC50A P4-ATPase complex (complex). PMID 30509129
4. TMEM30A is a component of ATP11A-CDC50A P4-ATPase complex (complex). PMID 30509129
5. TMEM30A is a component of ATP11B-CDC50A P4-ATPase complex (complex). PMID 30509129
6. TMEM30A is a component of ATP11C-CDC50A P4-ATPase complex (complex). PMID 30509129
7. TMEM30A is a component of ATP8A1-CDC50A P4-ATPase complex (complex). PMID 30509129
8. TMEM30A is a component of ATP8A2-CDC50A P4-ATPase complex (complex). PMID 30509129
9. TMEM30A is a component of ATP8B2-CDC50A P4-ATPase complex (complex). PMID 30509129
10. TMEM30A is a component of ATP8B3-CDC50A P4-ATPase complex (complex). PMID 30509129
11. TMEM30A is a component of ATP8B4-CDC50A P4-ATPase complex (complex). PMID 30509129